Pathway: (R)-pantothenate biosynthesis
Organism: Aliivibrio fischeri (strain MJ11) (Vibrio fischeri)

Class: Cofactor biosynthesis

Sub-pathway: (R)-pantoate from 3-methyl-2-oxobutanoate
Step 1 of 2: 3-methyl-2-oxobutanoate hydroxymethyltransferase, gene panB (VFMJ11_2283), UniProt B5FB05, EC 2.1.2.11
  (6R)-5,10-methylene-5,6,7,8-tetrahydrofolate + 3-methyl-2-oxobutanoate + H2O = 2-dehydropantoate + (6S)-5,6,7,8-tetrahydrofolate [RHEA:11824]
  Cofactors: Mg(2+)
  Location: Cytoplasm
  Function: Catalyzes the reversible reaction in which hydroxymethyl group from 5,10-methylenetetrahydrofolate is transferred onto alpha-ketoisovalerate to form ketopantoate.
  Evidence for the pathway: by sequence model

Sub-pathway: (R)-pantothenate from (R)-pantoate and beta-alanine
Step 1 of 1: Pantothenate synthetase, gene panC (VFMJ11_2284), UniProt B5FB06, EC 6.3.2.1
  (R)-pantoate + beta-alanine + ATP = (R)-pantothenate + AMP + diphosphate + H(+) [RHEA:10912]
  Location: Cytoplasm
  Evidence for the pathway: by sequence model
